# STK32C
Organism: Homo sapiens
Identifier: Q86UX6
Protein name: Serine/threonine-protein kinase 32C

Regulation collected from pathway and interaction resources:
Binding partners, no direction known: GRB2 [SPIKE; PMID 20936779]

Intercellular roles and location: intracellular, receptor